Organism: Mus musculus
Source: miRTarBase
Content: experimentally tested microRNA to target interactions; genes are those of the organism named

Weak evidence from HITS-CLIP聽, PMID 24038734 (1):
- Atg9a (autophagy related 9A)

microRNA: hsa-miR-3162-3p
